DRAP1: innate immunity interactions
Curated in InnateDB. Organism: Homo sapiens.

- IRF1 physically interacts with DRAP1 (physical interaction). chromatin immunoprecipitation assays, epithelial cell, cervical cancer cell line, PMID 15893730; cross-linking study, PMID 15893730